A compound

Properties:
  Formula: C22H28O3
  Exact mass: 340.2038
  Mol weight: 340.4559

This compound is Norethindrone acetate.
KEGG compound C08152
Also called: Norethisterone acetate

Comment:
  Same as: D00953

Cross-references:
  CAS: 51-98-9
  PubChem: 10352
  ChEBI: 7628
  NIKKAJI: J1.910K
